Ortholog: large subunit ribosomal protein L19
KEGG ortholog K02884
Symbol: RP-L19, MRPL19, rplS

Pathways
* Ribosome (map03010)

Functional classification
* KEGG Orthology (KO) > Brite Hierarchies > Protein families: genetic information processing > Ribosome
* Ribosome > Ribosomal proteins > Mitochondria/ Chloroplast > Large subunit
* Ribosome > Ribosomal proteins > Bacteria > Large subunit
* Ribosomal proteins [br01610.html] > Ribosomal proteins in prokaryotes and eukaryotes

Genes in model organisms
* Homo sapiens (human): MRPL19
* Mus musculus (house mouse): Mrpl19
* Drosophila melanogaster (fruit fly): mRpL19
* Caenorhabditis elegans (nematode): mrpl-19
* Saccharomyces cerevisiae (budding yeast): IMG1
* Arabidopsis thaliana (thale cress): AT4G17560, AT5G47190
* Escherichia coli K-12 MG1655: rplS
* Bacillus subtilis subsp. subtilis 168: rplS
* Rattus norvegicus (rat): Mrpl19
* Danio rerio (zebrafish): mrpl19
* Oryza sativa japonica (Japanese rice): 9272428
* Mycobacterium tuberculosis H37Rv: rplS
* Pseudomonas aeruginosa PAO1: rplS
* Synechocystis sp. PCC 6803: rpl19

Cross-references
* COG: COG0335
* GO: 0005762 0022625
